Organism: Trichlorobacter lovleyi (strain ATCC BAA-1151 / DSM 17278 / SZ) (Geobacter lovleyi)

Member: Phosphate acyltransferase, gene plsX (Glov_1940), UniProt B3E2J9, EC 2.3.1.274
  a fatty acyl-[ACP] + phosphate = an acyl phosphate + holo-[ACP] [RHEA:42292]
  Location: Cytoplasm
  Function: Catalyzes the reversible formation of acyl-phosphate (acyl-PO(4)) from acyl-[acyl-carrier-protein] (acyl-ACP). This enzyme utilizes acyl-ACP as fatty acyl donor, but not acyl-CoA.
  Evidence for the pathway: by sequence model
Member: Glycerol-3-phosphate acyltransferase, gene plsY (Glov_2952), UniProt B3E8I3, EC 2.3.1.275
  an acyl phosphate + sn-glycerol 3-phosphate = a 1-acyl-sn-glycero-3-phosphate + phosphate [RHEA:34075]
  Location: Cell inner membrane; Multi-pass membrane protein
  Evidence for the pathway: by sequence model

Pathway: phospholipid metabolism (lipid metabolism) in Trichlorobacter lovleyi (strain ATCC BAA-1151 / DSM 17278 / SZ) (Geobacter lovleyi).
